Enzyme: ST8SIA4
Organism: Homo sapiens
Modification: glycosylation
Protein name: CMP-N-acetylneuraminate-poly-alpha-2,8-sialyltransferase

Substrates and sites (the sources may list a subunit or partner of the modifying enzyme):
- NCAM1: Asn449 [HPRD; PMID 17623646, 9774483]; Asn459 [HPRD; PMID 17623646, 9774483]
- ST8SIA4: Asn74 [HPRD; PMID 10660622, 11279095, 11744634]; Asn119 [HPRD; PMID 10660622, 11279095]